Pathway figure: Type I and Type III Interferons – Induction, Signaling, Evasion, and Application to Combat COVID-19
Paper: Type I and Type III Interferons – Induction, Signaling, Evasion, and Application to Combat COVID-19. Annsea Park, et al. Cell Host Microbe. 2020 Jun 10;27(6):870-878. PMC7255347, F1
Automatic matches of the figure's words to Homo sapiens gene names (unchecked): TLR4, JAK1, TYK2, TK2, STAT1, STAT2, TLR8, MYD88, TLR7, RNASEL, RNASE1, TLR3, MAVS, IFITM1, TBK1, IRF3, IRF7, IRF9, IRF1

Caption: Innate Recognition, Interferon Signaling, and Immune Evasion by CoronavirusesUpon sensing of coronaviruses by various pathogen recognition receptors, TLRs (TLR3, TLR4, TLR7, TLR8; blue) and RLRs (RIG-I, MDA5; purple), transcription factors nuclear factor-κΒ (NF-κB) and interferon regulatory factor 3 and 7 (IRF3, IRF7) stimulate the production of pro-inflammatory cytokines and type I and III interferons (IFNs), respectively. IFNs are secreted in an autocrine and paracrine manner to induce expression of interferon-stimulated genes (ISGs) via the JAK-STAT signaling pathway. While type I and III IFNs induce a similar set of ISGs, type I IFN signaling activates a stronger and faster ISG response, in addition to expression of pro-inflammatory cytokines and chemokines. Many viral proteins encoded by coronaviruses (red: SARS-CoV, green: MERS-CoV, black: multiple human coronaviruses) antagonize various steps of this antiviral response.
